Type: small molecule
Organism: Homo sapiens

Curated causal relations that act on it:
1. HARS1 (Histidine--tRNA ligase, cytoplasmic) up-regulates the quantity of [this small molecule] by chemical modification.
  Evidence (PMID 10430027; Homo sapiens): Histidyl-tRNA synthetase (HisRS) is responsible for the synthesis of histidyl-transfer RNA, which is essential for the incorporation of histidine into proteins. This amino acid has uniquely moderate basic properties and is an important group in many catalytic functions of enzymes.
2. histidine (small molecule) up-regulates the quantity of [this small molecule] as its precursor.
  Evidence (PMID 10430027; Homo sapiens): Histidyl-tRNA synthetase (HisRS) is responsible for the synthesis of histidyl-transfer RNA, which is essential for the incorporation of histidine into proteins. This amino acid has uniquely moderate basic properties and is an important group in many catalytic functions of enzymes.
3. tRNA(His) (small molecule) up-regulates the quantity of [this small molecule] as its precursor.
  Evidence (PMID 10430027; Homo sapiens): Histidyl-tRNA synthetase (HisRS) is responsible for the synthesis of histidyl-transfer RNA, which is essential for the incorporation of histidine into proteins. This amino acid has uniquely moderate basic properties and is an important group in many catalytic functions of enzymes.
4. EEF1A1 (Elongation factor 1-alpha 1) up-regulates [this small molecule] by relocalization.
  Evidence (PMID 23699257; Homo sapiens): During protein synthesis, eEF1A binds to and delivers aminoacylated tRNAs (aa-tRNAs) to the elongating ribosome (Fig. 1). GTP bound to eEF1A is hydrolyzed upon codon-anticodon match between an aa-tRNA in the A site of the ribosome and mRNA bound to the ribosome.
5. EEF1A1P5 (Putative elongation factor 1-alpha-like 3) up-regulates [this small molecule] by relocalization.
  Evidence (PMID 23699257; Homo sapiens): During protein synthesis, eEF1A binds to and delivers aminoacylated tRNAs (aa-tRNAs) to the elongating ribosome (Fig. 1). GTP bound to eEF1A is hydrolyzed upon codon-anticodon match between an aa-tRNA in the A site of the ribosome and mRNA bound to the ribosome.
6. EEF1A2 (Elongation factor 1-alpha 2) up-regulates [this small molecule] by relocalization.
  Evidence (PMID 23699257; Homo sapiens): During protein synthesis, eEF1A binds to and delivers aminoacylated tRNAs (aa-tRNAs) to the elongating ribosome (Fig. 1). GTP bound to eEF1A is hydrolyzed upon codon-anticodon match between an aa-tRNA in the A site of the ribosome and mRNA bound to the ribosome.

Regulated entity: His-tRNA(His)
Identifier: CHEBI:29155